# erythroblast

Organism: Mus musculus
Source: MetaMarkers
Tissue: bone marrow

Top markers by recurrence across datasets (200):
Bpgm, Ube2l6, Alas2, Slc4a1, Hba-a2, Ube2o, Tent5c, Snca, Rsad2, Cdr2, Slc25a37, Bcl2l1, Apol11b, Isg20, Fech, Trim10, Cdc25b, Wasl, Scd4, Mkrn1, Adipor1, Gpx1, Ucp2, Cd24a, Prdx2,
Ppp1cb, Bnip3l, Gabarapl2, Slc25a39, Dcaf12, Nt5c3, Cat, Mpp1, Gypa, Ube2r2, Pnpo, Gda, Isg15, Hagh, St3gal5, Blvrb, Specc1, Eif5, Tmcc2, Cmas, Rnf11, Elovl7, Bsdc1, Irf7, Serpinb9,
Naglu, 1700030K09Rik, Ptp4a3, H2ac6, Itm2a, Prkca, Dkkl1, Tnfrsf18, Hscb, Bloc1s3, Sec61g, Ca2, E2f2, Ccndbp1, Ypel5, Septin1, Mnat1, Lat, Mad2l2, Casp1, Ndufaf1, Smox, Fth1, Gcc2, Rdh14,
Paqr9, Pnpla8, Dnajb6, Stap1, Glul, Cd1d1, Plaat3, Rars2, Tmem60, Arhgef6, Pkn2, Acot9, Tnfrsf13b, Grina, Zfp787, Cln5, Nt5c, Cd59a, Ormdl1, Lsm7, Gmpr, Usp11, Lactb, Rnf115, Capn7,
Dcaf11, Amdhd2, Uhrf2, Pafah1b3, Cbx4, Ankhd1, Fyttd1, Rabif, Uqcc6, Glrx5, Rcbtb2, Gpr108, Psme3, Adk, Riok3, Cfap298, Wdr26, Slc48a1, Cdk7, Tsen15, Ftl1, Iscu, Asf1a, Tbrg1, Irf2,
Abca1, Smarcd1, Cul5, Acads, Tgm1, 1110038F14Rik, Ube2h, Snap23, Mcfd2, Sox6, Polr2b, Utp6, Daxx, Ino80e, Cd163, Larp7, Hcfc1r1, Abl1, Ppp1r15a, Tent5a, Camta1, Cebpz, Clcf1, Rab1b, Sars1,
Mustn1, Nkpd1, Mrps5, Tom1l2, Bak1, Syce1, Agpat2, Il27, Pfn2, Tnfsf10, Pitx2, Ric3, Dnajb5, Col18a1, Slc25a4, Cd86, Ube2e3, Pno1, Klhdc9, Pld3, Slc25a40, Slc30a4, Med21, Fam120c, Slc16a10,
Kctd20, Tpmt, Il18bp, Castor1, Abi1, Poglut3, Rnf150, Fdps, Gadd45a, H2ac8, Cdk18, Ifit1, Sirt3, Padi2, Pwwp2b, Tab3, Trnau1ap, Jrk, Pcbp3, Rec8, Arhgef11, Rell2, 1700066M21Rik, Irf3, Hfe
